MNXR110403: malonyl-CoA:malonyl-CoA malonyltransferase (3,5-dihydroxyphenylacetyl-CoA-forming)

Reaction: 4 malonyl-CoA + 4 H(+) = (3,5-dihydroxyphenyl)acetyl-CoA + 4 CO2 + 3 CoA + H2O
Mass and charge balanced.
Compounds:
- malonyl-CoA (MNXM1106093; chebi:57384), C24H33N7O19P3S, charge -5, SMILES CC(C)(COP(=O)([O-])OP(=O)([O-])OC[C@H]1O[C@@H](N2C=NC3=C2N=CN=C3N)[C@H](O)[C@@H]1OP(=O)([O-])[O-])[C@@H](O)C(=O)NCCC(=O)NCCSC(=O)CC(=O)[O-]
- H(+) (MNXM1; mnx:PROTON), H, charge 1, SMILES [H+]
- (3,5-dihydroxyphenyl)acetyl-CoA (MNXM1107614; chebi:84554), C29H38N7O19P3S, charge -4, SMILES CC(C)(COP(=O)([O-])OP(=O)([O-])OC[C@H]1O[C@@H](N2C=NC3=C2N=CN=C3N)[C@H](O)[C@@H]1OP(=O)([O-])[O-])[C@@H](O)C(=O)NCCC(=O)NCCSC(=O)CC1=CC(O)=CC(O)=C1
- CO2 (MNXM13; chebi:16526), CO2, charge 0, SMILES O=C=O
- CoA (MNXM727276; chebi:57287), C21H32N7O16P3S, charge -4, SMILES CC(C)(COP(=O)([O-])OP(=O)([O-])OC[C@H]1O[C@@H](N2C=NC3=C2N=CN=C3N)[C@H](O)[C@@H]1OP(=O)([O-])[O-])[C@@H](O)C(=O)NCCC(=O)NCCS
- H2O (WATER; mnx:WATER), H2O, charge 0, SMILES [H]O[H]
EC numbers: 2.3.1.246 (3,5-dihydroxyphenylacetyl-CoA synthase)

The same reaction in each source database:
- KEGG R06625 (malonyl-CoA:malonyl-CoA malonyltransferase (3,5-dihydroxyphenylacetyl-CoA-forming)): 4 Malonyl-CoA <=> 3,5-Dihydroxyphenylacetyl-CoA + 3 CoA + 4 CO2 + H2O
- MetaCyc RXN-16276: 4 malonyl-CoA + 4 H+ => (3,5-dihydroxyphenyl)acetyl-CoA + 3 coenzyme A + 4 CO2 + H2O
- Rhea 44744: 4 malonyl-CoA + 4 H(+) = (3,5-dihydroxyphenyl)acetyl-CoA + 4 CO2 + 3 CoA + H2O
- ModelSEED rxn39736: 4 H+ + 4 Malonyl-CoA = H2O + 3 CoA + 4 CO2 + 3,5-Dihydroxyphenylacetyl-CoA
